Organism: Streptococcus thermophilus (strain CNRZ 1066)

Member: Elongation factor P, gene efp (str1740), UniProt Q5LY60
  Location: Cytoplasm
  Function: Involved in peptide bond synthesis. Stimulates efficient translation and peptide-bond synthesis on native or reconstituted 70S ribosomes in vitro. Probably functions indirectly by altering the affinity of the ribosome for aminoacyl-tRNA, thus increasing their reactivity as acceptors for peptidyl transferase.
  Evidence for the pathway: by sequence model

Pathway: polypeptide chain elongation (protein biosynthesis) in Streptococcus thermophilus (strain CNRZ 1066).
